Receptor: ADIPOR 1/2
Organism: Homo sapiens

Ligands in cell-cell communication lists:
adiponectin, (ADIPOQ): listed by Kirouac 2010